MNXR181863: aldehyde dehydrogenase [NAD(P)+]

Reaction: NADH (MNXM10) + (11E,13E)-icosa-11,13-dienoate (MNXM40793) = Eicosanal (MNXM51868) + NAD(+) (MNXM8) + H2O (WATER)
Not balanced or not checked.
EC numbers: 1.2.1.5 (aldehyde dehydrogenase [NAD(P)(+)])

The same reaction in each source database:
- ModelSEED rxn36551 (aldehyde dehydrogenase [NAD(P)+]; ALDEHYDE-DEHYDROGENASE-NADORNOP+-RXN.c.metaexp.CPD-7882_CPD-9842_NAD_NADH; ALDH; aldehyde:NAD(P)+ oxidoreductase): H2O + NAD + eicosanal = NADH + 6 H+ + 11E, 13E-eicosadienoate
